Curated chemical-gene interactions, Comparative Toxicogenomics Database
Organism: Homo sapiens

The compound results in decreased expression of mRNA:
- CCNA2, CCNE2, DEPDC1, E2F8, H1-5, KIF11, TXNIP (PMID 23321314)
- CD74 (PMID 18818744)
- MMP7 (PMID 15725655)

The compound results in increased expression of mRNA:
- ASNS, DDIT3, SLC6A9, TMEM116, TRIB3 (PMID 23321314)
- CYP1B1 (PMID 22743247)
- RARB (PMID 33058988)

The compound results in increased expression of protein:
- ASNS, DDIT3 (PMID 23321314)
- CYP1A1 (PMID 22743247)
- RARB (PMID 33058988)

The compound results in decreased expression of protein:
- MMP7 (PMID 15725655)
- TXNIP (PMID 23321314)

The compound results in increased cleavage of protein:
- CASP8 (PMID 33058988)

The compound results in increased activity of protein:
- CYP3A4 (PMID 31756459)

Interactions in context:
- the compound inhibits the reaction [ABCB1 protein results in increased transport of Digoxin] (PMID 30790579)
- the compound promotes the reaction [ABCB1 protein results in increased hydrolysis of Adenosine Triphosphate] (PMID 18955043)
- the compound promotes the reaction [ABCB1 protein results in increased import of Daunorubicin] (PMID 18955043)
- the compound inhibits the reaction [sodium arsenate results in decreased expression of ABCB7 protein] (PMID 38348393)
- the compound promotes the reaction [ABCC1 protein results in increased hydrolysis of Adenosine Triphosphate] (PMID 18955043)
- the compound promotes the reaction [ABCC1 protein results in increased import of fluorexon] (PMID 18955043)
- the compound inhibits the reaction [sodium arsenate results in decreased expression of ACAD8 protein] (PMID 38348393)
- the compound inhibits the reaction [sodium arsenate results in decreased expression of ACIN1 protein] (PMID 38348393)
- the compound inhibits the reaction [sodium arsenate results in decreased expression of ACO2 protein] (PMID 38348393)
- the compound inhibits the reaction [sodium arsenate results in decreased expression of AGK protein] (PMID 38348393)
- [the compound co-treated with Hydrogen Peroxide] results in increased phosphorylation of AKT1 protein (PMID 29687528)
- the compound inhibits the reaction [sodium arsenate results in decreased expression of ALDH2 protein] (PMID 38348393)
- the compound inhibits the reaction [sodium arsenate results in decreased expression of ALDH4A1 protein] (PMID 38348393)
- the compound inhibits the reaction [sodium arsenate results in increased expression of APAF1 mRNA] (PMID 38348393)
- the compound inhibits the reaction [sodium arsenate results in increased expression of ATG7 protein] (PMID 38348393)
- the compound inhibits the reaction [sodium arsenate results in decreased expression of ATP2A2 protein] (PMID 38348393)
- the compound inhibits the reaction [sodium arsenate results in decreased expression of ATPAF1 protein] (PMID 38348393)
- the compound inhibits the reaction [sodium arsenate results in decreased expression of AVEN protein] (PMID 38348393)
- the compound inhibits the reaction [Hydrogen Peroxide results in increased expression of BAX protein] (PMID 29687528)
- the compound inhibits the reaction [Hydrogen Peroxide results in decreased expression of BCL2 protein] (PMID 29687528)
- the compound inhibits the reaction [sodium arsenate results in decreased expression of C1QBP protein] (PMID 38348393)
- AGN 193109 inhibits the reaction [the compound results in decreased expression of and results in increased cleavage of CASP3 protein] (PMID 33058988)
- the compound inhibits the reaction [sodium arsenate results in decreased expression of CASP3 protein] (PMID 38348393)
- the compound inhibits the reaction [sodium arsenate results in increased expression of CASP3 mRNA] (PMID 38348393)
- the compound results in decreased expression of and results in increased cleavage of CASP3 protein (PMID 33058988)
- AGN 193109 inhibits the reaction [the compound results in increased cleavage of CASP8 protein] (PMID 33058988)
- AGN 193109 inhibits the reaction [the compound results in decreased expression of and results in increased cleavage of CASP9 protein] (PMID 33058988)
- the compound results in decreased expression of and results in increased cleavage of CASP9 protein (PMID 33058988)
- the compound inhibits the reaction [sodium arsenate results in decreased expression of CAT protein] (PMID 38348393)
- the compound inhibits the reaction [sodium arsenate results in decreased expression of CDC37 protein] (PMID 38348393)
- the compound inhibits the reaction [sodium arsenate results in decreased expression of CHMP4B protein] (PMID 38348393)
- the compound inhibits the reaction [sodium arsenate results in decreased expression of COX5A protein] (PMID 38348393)
- the compound inhibits the reaction [sodium arsenate results in decreased expression of CSNK2A2 protein] (PMID 38348393)
- the compound inhibits the reaction [sodium arsenate results in decreased expression of CTNNB1 protein] (PMID 38348393)
- CYP1A1 protein results in increased metabolism of the compound (PMID 22743247)
- the compound inhibits the reaction [DDT results in increased expression of CYP1A1 mRNA] (PMID 20865247)
- the compound inhibits the reaction [Tetrachlorodibenzodioxin results in increased expression of CYP1A1 mRNA] (PMID 20865247)
- CYP1A2 protein results in increased metabolism of the compound (PMID 22743247)
- [the compound results in increased activity of CYP3A4 protein] which results in increased metabolism of Midazolam (PMID 31756459)
- [[the compound results in increased activity of CYP3A4 protein] which results in increased metabolism of Midazolam] which results in increased chemical synthesis of 1-hydroxymethylmidazolam (PMID 31756459)
- the compound inhibits the reaction [sodium arsenate results in decreased expression of DAP3 protein] (PMID 38348393)
- the compound inhibits the reaction [sodium arsenate results in decreased expression of DBNL protein] (PMID 38348393)
- the compound inhibits the reaction [sodium arsenate results in decreased expression of DBT protein] (PMID 38348393)
- the compound inhibits the reaction [sodium arsenate results in decreased expression of DCTN1 protein] (PMID 38348393)
- the compound inhibits the reaction [sodium arsenate results in decreased expression of DCTN6 protein] (PMID 38348393)
- the compound inhibits the reaction [sodium arsenate results in decreased expression of DECR1 protein] (PMID 38348393)
- the compound inhibits the reaction [sodium arsenate results in decreased expression of DHODH protein] (PMID 38348393)
- the compound inhibits the reaction [sodium arsenate results in decreased expression of DHRS2 protein] (PMID 38348393)
- the compound inhibits the reaction [sodium arsenate results in increased expression of ECHS1 protein] (PMID 38348393)
- the compound inhibits the reaction [sodium arsenate results in decreased expression of ECI2 protein] (PMID 38348393)
- the compound inhibits the reaction [sodium arsenate results in decreased expression of ETFA protein] (PMID 38348393)
- the compound inhibits the reaction [sodium arsenate results in decreased expression of FDXR protein] (PMID 38348393)
- the compound inhibits the reaction [sodium arsenate results in increased expression of FERMT2 protein] (PMID 38348393)
- the compound inhibits the reaction [sodium arsenate results in decreased expression of FH protein] (PMID 38348393)
- the compound inhibits the reaction [sodium arsenate results in decreased expression of FUS protein] (PMID 38348393)
- the compound inhibits the reaction [sodium arsenate results in decreased expression of GABPA protein] (PMID 38348393)
- the compound inhibits the reaction [sodium arsenate results in increased expression of GATB protein] (PMID 38348393)
- the compound inhibits the reaction [sodium arsenate results in decreased expression of GLDC protein] (PMID 38348393)
- the compound inhibits the reaction [sodium arsenate results in decreased expression of GSR protein] (PMID 38348393)
- the compound inhibits the reaction [sodium arsenate results in decreased expression of GTF2F2 protein] (PMID 38348393)
- the compound inhibits the reaction [sodium arsenate results in decreased expression of GTF3C1 protein] (PMID 38348393)
- the compound inhibits the reaction [sodium arsenate results in decreased expression of HADHB protein] (PMID 38348393)
- the compound inhibits the reaction [sodium arsenate results in increased expression of HECTD1 protein] (PMID 38348393)
- the compound inhibits the reaction [sodium arsenate results in decreased expression of HMGB1 protein] (PMID 38348393)
- the compound inhibits the reaction [sodium arsenate results in increased expression of HMOX1 mRNA] (PMID 38348393)
- the compound inhibits the reaction [sodium arsenate results in increased expression of HMOX1 protein] (PMID 38348393)
- the compound inhibits the reaction [sodium arsenate results in decreased expression of HNRNPA0 protein] (PMID 38348393)
- the compound inhibits the reaction [sodium arsenate results in decreased expression of HNRNPA3 protein] (PMID 38348393)
- the compound inhibits the reaction [sodium arsenate results in decreased expression of HNRNPAB protein] (PMID 38348393)
- the compound inhibits the reaction [sodium arsenate results in decreased expression of HNRNPC protein] (PMID 38348393)
- the compound inhibits the reaction [sodium arsenate results in decreased expression of HNRNPD protein] (PMID 38348393)
- the compound inhibits the reaction [sodium arsenate results in decreased expression of HNRNPF protein] (PMID 38348393)
- the compound inhibits the reaction [sodium arsenate results in decreased expression of HNRNPL protein] (PMID 38348393)
- the compound inhibits the reaction [sodium arsenate results in increased expression of HSPA1A mRNA] (PMID 38348393)
- the compound inhibits the reaction [sodium arsenate results in decreased expression of HSPA5 protein] (PMID 38348393)
- the compound inhibits the reaction [sodium arsenate results in increased expression of HSPA8 mRNA] (PMID 38348393)
- the compound inhibits the reaction [sodium arsenate results in increased expression of IBA57 protein] (PMID 38348393)
- the compound inhibits the reaction [sodium arsenate results in decreased expression of LMNA protein] (PMID 38348393)
- the compound inhibits the reaction [sodium arsenate results in decreased expression of LMNB1 protein] (PMID 38348393)
- the compound inhibits the reaction [sodium arsenate results in increased expression of MAP1LC3B mRNA] (PMID 38348393)
- the compound inhibits the reaction [sodium arsenate results in decreased expression of MFF protein] (PMID 38348393)
- the compound inhibits the reaction [sodium arsenate results in increased expression of MFN2 protein] (PMID 38348393)
- the compound inhibits the reaction [sodium arsenate results in decreased expression of MGRN1 protein] (PMID 38348393)
- the compound inhibits the reaction [sodium arsenate results in decreased expression of MIPEP protein] (PMID 38348393)
- the compound inhibits the reaction [sodium arsenate results in decreased expression of MIR302B mRNA] (PMID 38348393)
- the compound inhibits the reaction [sodium arsenate results in decreased expression of MIR302C mRNA] (PMID 38348393)
- the compound promotes the reaction [sodium arsenate results in increased expression of MIR509-3 mRNA] (PMID 38348393)
- the compound inhibits the reaction [sodium arsenate results in decreased expression of MIR589 mRNA] (PMID 38348393)
- the compound inhibits the reaction [sodium arsenate results in decreased expression of MRPL21 protein] (PMID 38348393)
- the compound inhibits the reaction [sodium arsenate results in increased expression of MRPL28 protein] (PMID 38348393)
- the compound inhibits the reaction [sodium arsenate results in decreased expression of MRPL40 protein] (PMID 38348393)
- the compound inhibits the reaction [sodium arsenate results in decreased expression of MRPL45 protein] (PMID 38348393)
- the compound inhibits the reaction [sodium arsenate results in increased expression of MRPS30 protein] (PMID 38348393)
- the compound inhibits the reaction [sodium arsenate results in decreased expression of ND5 protein] (PMID 38348393)
- the compound inhibits the reaction [sodium arsenate results in increased expression of NDUFA10 protein] (PMID 38348393)
- the compound inhibits the reaction [sodium arsenate results in decreased expression of NDUFS1 protein] (PMID 38348393)
- the compound inhibits the reaction [sodium arsenate results in increased expression of NEMF protein] (PMID 38348393)
- the compound inhibits the reaction [sodium arsenate results in increased expression of NUP107 protein] (PMID 38348393)
- the compound inhibits the reaction [sodium arsenate results in increased expression of NUP188 protein] (PMID 38348393)
- the compound inhibits the reaction [sodium arsenate results in increased expression of NUP205 protein] (PMID 38348393)
- the compound inhibits the reaction [sodium arsenate results in increased expression of NUP210 protein] (PMID 38348393)
- the compound inhibits the reaction [sodium arsenate results in decreased expression of NUTF2 protein] (PMID 38348393)
- the compound inhibits the reaction [sodium arsenate results in decreased expression of NXF1 protein] (PMID 38348393)
- AGN 193109 inhibits the reaction [the compound results in decreased expression of and results in increased cleavage of PARP1 protein] (PMID 33058988)
- the compound results in decreased expression of and results in increased cleavage of PARP1 protein (PMID 33058988)
- the compound inhibits the reaction [sodium arsenate results in decreased expression of PC protein] (PMID 38348393)
- the compound inhibits the reaction [sodium arsenate results in decreased expression of PDHA1 protein] (PMID 38348393)
- the compound inhibits the reaction [sodium arsenate results in decreased expression of PLCG1 protein] (PMID 38348393)
- the compound inhibits the reaction [sodium arsenate results in decreased expression of PMPCA protein] (PMID 38348393)
- the compound inhibits the reaction [sodium arsenate results in increased expression of PPOX protein] (PMID 38348393)
- the compound inhibits the reaction [sodium arsenate results in decreased expression of PPP1R8 protein] (PMID 38348393)
- the compound inhibits the reaction [sodium arsenate results in decreased expression of PRDX3 protein] (PMID 38348393)
- the compound inhibits the reaction [sodium arsenate results in decreased expression of PSMA5 protein] (PMID 38348393)
- the compound inhibits the reaction [sodium arsenate results in decreased expression of PSMA6 protein] (PMID 38348393)
- the compound inhibits the reaction [sodium arsenate results in decreased expression of PSMB3 protein] (PMID 38348393)
- the compound inhibits the reaction [sodium arsenate results in decreased expression of PSMB4 protein] (PMID 38348393)
- the compound inhibits the reaction [sodium arsenate results in decreased expression of PSMB5 protein] (PMID 38348393)
- the compound inhibits the reaction [sodium arsenate results in decreased expression of PSMB6 protein] (PMID 38348393)
- the compound inhibits the reaction [sodium arsenate results in decreased expression of PSMC2 protein] (PMID 38348393)
- the compound inhibits the reaction [sodium arsenate results in decreased expression of PSMC4 protein] (PMID 38348393)
- the compound inhibits the reaction [sodium arsenate results in decreased expression of PSMC6 protein] (PMID 38348393)
- the compound inhibits the reaction [sodium arsenate results in decreased expression of PSMD10 protein] (PMID 38348393)
- the compound inhibits the reaction [sodium arsenate results in decreased expression of PSMD11 protein] (PMID 38348393)
- the compound inhibits the reaction [sodium arsenate results in decreased expression of PSMD4 protein] (PMID 38348393)
- the compound inhibits the reaction [sodium arsenate results in decreased expression of PSMD7 protein] (PMID 38348393)
- the compound inhibits the reaction [sodium arsenate results in decreased expression of PSME1 protein] (PMID 38348393)
- the compound inhibits the reaction [sodium arsenate results in increased expression of PSMF1 protein] (PMID 38348393)
- the compound inhibits the reaction [sodium arsenate results in decreased expression of PYCR1 protein] (PMID 38348393)
- the compound inhibits the reaction [sodium arsenate results in decreased expression of QRSL1 protein] (PMID 38348393)
- AGN 193109 inhibits the reaction [the compound results in increased expression of RARB protein] (PMID 33058988)
- the compound inhibits the reaction [sodium arsenate results in decreased expression of RBBP6 protein] (PMID 38348393)
- the compound inhibits the reaction [sodium arsenate results in decreased expression of RHOT2 protein] (PMID 38348393)
- the compound inhibits the reaction [sodium arsenate results in decreased expression of RPL30 protein] (PMID 38348393)
- the compound inhibits the reaction [sodium arsenate results in increased expression of RPRD1B protein] (PMID 38348393)
- the compound inhibits the reaction [sodium arsenate results in decreased expression of RPRD2 protein] (PMID 38348393)
- the compound inhibits the reaction [sodium arsenate results in decreased expression of SCARB2 protein] (PMID 38348393)
- the compound inhibits the reaction [sodium arsenate results in decreased expression of SDCBP protein] (PMID 38348393)
- the compound inhibits the reaction [sodium arsenate results in decreased expression of SDHA protein] (PMID 38348393)
- the compound inhibits the reaction [sodium arsenate results in decreased expression of SLC25A5 protein] (PMID 38348393)
- the compound inhibits the reaction [SLC2A1 protein results in increased uptake of 2-(N-(7-nitrobenz-2-oxa-1,3-diazol-4-yl)amino)-2-deoxyglucose] (PMID 36870413)
- the compound inhibits the reaction [sodium arsenate results in decreased expression of SMARCA4 protein] (PMID 38348393)
- the compound inhibits the reaction [sodium arsenate results in increased expression of SMG1 protein] (PMID 38348393)
- the compound inhibits the reaction [sodium arsenate results in increased expression of SNCA mRNA] (PMID 38348393)
- the compound inhibits the reaction [sodium arsenate results in decreased expression of SNRPB2 protein] (PMID 38348393)
- the compound inhibits the reaction [sodium arsenate results in decreased expression of SOD1 protein] (PMID 38348393)
- the compound inhibits the reaction [sodium arsenate results in increased expression of SQSTM1 mRNA] (PMID 38348393)
- the compound inhibits the reaction [sodium arsenate results in decreased expression of SSBP1 protein] (PMID 38348393)
- the compound inhibits the reaction [sodium arsenate results in decreased expression of SUCLG1 protein] (PMID 38348393)
- the compound inhibits the reaction [sodium arsenate results in decreased expression of SUCLG2 protein] (PMID 38348393)
- the compound inhibits the reaction [sodium arsenate results in decreased expression of SYNJ2BP-COX16 protein] (PMID 38348393)
- the compound inhibits the reaction [sodium arsenate results in decreased expression of TARDBP protein] (PMID 38348393)
- the compound inhibits the reaction [sodium arsenate results in decreased expression of TIMM17A protein] (PMID 38348393)
- the compound inhibits the reaction [sodium arsenate results in decreased expression of TIMM8B protein] (PMID 38348393)
- the compound inhibits the reaction [sodium arsenate results in decreased expression of TJP1 protein] (PMID 38348393)
- the compound inhibits the reaction [sodium arsenate results in decreased expression of TMED7-TICAM2 protein] (PMID 38348393)
- the compound inhibits the reaction [sodium arsenate results in decreased expression of TTC19 protein] (PMID 38348393)
- the compound inhibits the reaction [sodium arsenate results in decreased expression of TUBA4A protein] (PMID 38348393)
- the compound inhibits the reaction [sodium arsenate results in decreased expression of TUBB2B protein] (PMID 38348393)
- the compound inhibits the reaction [sodium arsenate results in decreased expression of TUBB6 protein] (PMID 38348393)
- the compound inhibits the reaction [sodium arsenate results in decreased expression of UBA5 protein] (PMID 38348393)
- the compound inhibits the reaction [sodium arsenate results in decreased expression of UBA6 protein] (PMID 38348393)
- the compound inhibits the reaction [sodium arsenate results in decreased expression of UBASH3B protein] (PMID 38348393)
- the compound inhibits the reaction [sodium arsenate results in decreased expression of UBE2N protein] (PMID 38348393)
- the compound inhibits the reaction [sodium arsenate results in decreased expression of UBLCP1 protein] (PMID 38348393)
- the compound inhibits the reaction [sodium arsenate results in decreased expression of UHRF1 protein] (PMID 38348393)
- the compound inhibits the reaction [sodium arsenate results in decreased expression of UQCC2 protein] (PMID 38348393)
- the compound inhibits the reaction [sodium arsenate results in decreased expression of UQCRC1 protein] (PMID 38348393)
- the compound inhibits the reaction [sodium arsenate results in increased expression of WNK1 protein] (PMID 38348393)

Effects on cell and tissue processes:
- AGN 193109 inhibits the reaction [the compound results in increased apoptotic process], in Stomach, Cell Line, Tumor (PMID 33058988)
- the compound results in increased apoptotic process, in Stomach, Cell Line, Tumor (PMID 33058988)
- the compound inhibits the reaction [Hydrogen Peroxide results in increased cell death], in Retinal Pigment Epithelium, Cell Line, Transformed (PMID 29687528)
- 2-(4-morpholinyl)-8-phenyl-4H-1-benzopyran-4-one inhibits the reaction [the compound inhibits the reaction [Hydrogen Peroxide results in decreased cell growth]], in Retinal Pigment Epithelium, Cell Line, Transformed (PMID 29687528)
- the compound inhibits the reaction [Hydrogen Peroxide results in decreased cell growth], in Retinal Pigment Epithelium, Cell Line, Transformed (PMID 29687528)
- the compound results in decreased cell population proliferation, in Hepatocytes, Cell Line, Tumor (PMID 23321314)
- the compound results in decreased cell population proliferation, in Brain, Cell Line, Tumor (PMID 23321314)
- AGN 193109 inhibits the reaction [the compound results in decreased cellular metabolic process], in Stomach, Cell Line, Tumor (PMID 33058988)
- the compound promotes the reaction [Sorafenib results in decreased cellular metabolic process], in Hep G2 Cells (PMID 36870413)
- the compound results in decreased cellular metabolic process, in Stomach, Cell Line, Tumor (PMID 33058988)
- the compound inhibits the reaction [Hydrogen Peroxide results in decreased glutathione biosynthetic process], in Retinal Pigment Epithelium, Cell Line, Transformed (PMID 29687528)
- the compound inhibits the reaction [Hydrogen Peroxide results in increased lipid catabolic process], in Retinal Pigment Epithelium, Cell Line, Transformed (PMID 29687528)
- the compound inhibits the reaction [Hydrogen Peroxide results in increased reactive oxygen species biosynthetic process], in Retinal Pigment Epithelium, Cell Line, Transformed (PMID 29687528)
- the compound inhibits the reaction [Hydrogen Peroxide results in decreased superoxide dismutase activity], in Retinal Pigment Epithelium, Cell Line, Transformed (PMID 29687528)

Compound: nobiletin (MeSH C008661)
